Curated chemical-gene interactions, Comparative Toxicogenomics Database
Organism: Homo sapiens

The compound results in increased expression of mRNA:
- ABHD3, ARHGDIB, AXL, CDKN1A, CRABP2, DPYSL4, EMP1, EMP3, FLNC, GLS, IER5, ISG15, KIF1A, KRT80, LAMC2, LGALS7, MR1, NETO2, PLAU, PROCR, RIPPLY3, SFN, STMN3, TNFRSF14, TNFSF9, TUBA4A (PMID 21527772)
- CTNNB1, MYC, SNAI1, SP1, TWIST1, VIM, ZEB2 (PMID 29663660)
- APEX1, NQO1, OGG1 (PMID 25697376)
- AKR1B10 (PMID 26198647)
- BAX (PMID 20562217)
- CYP1A1 (PMID 10496959)
- CYP1A2 (PMID 17183067)
- CYP1B1 (PMID 12097275)
- PFKM (PMID 19502547)

The compound results in increased expression of protein:
- CCND1, MYC, PCNA, SNAI1, SP1, TWIST1, VIM, ZEB2 (PMID 29663660)
- CYP1A1 (PMID 11042205)
- CYP1B1 (PMID 25110319)
- VEGFA (PMID 19502547)

The compound results in decreased expression of mRNA:
- DAZL, DDX4, PRDM1 (PMID 20562217)
- EPO, GAPDH, PPP2R1B (PMID 19502547)
- CDH1 (PMID 29663660)

The compound results in increased activity of protein:
- CYP1A2, CYP1B1 (PMID 17183067)
- AHR (PMID 17275817)
- CYP1A1 (PMID 10575002)
- HIF1A (PMID 19502547)
- TP53 (PMID 20655369)

The compound metabolite results in decreased expression of mRNA:
- DAZL, DDX4, PRDM1 (PMID 20562217)

The compound metabolite results in increased expression of mRNA:
- BAX (PMID 20562217)
- RRM2B (PMID 21704725)

The compound affects the localization of protein:
- AHR (PMID 25110319)

The compound results in decreased expression of protein:
- CDH1 (PMID 29663660)

The compound results in increased phosphorylation of protein:
- H2AX (PMID 34510228)

Interactions in context:
- ABCC6 gene SNP affects the susceptibility to the compound (PMID 25622337)
- the compound promotes the reaction [AHR protein results in increased expression of CCL5 mRNA] (PMID 12200463)
- AHR protein affects the reaction [the compound metabolite results in decreased expression of DAZL mRNA] (PMID 20562217)
- AHR protein affects the reaction [the compound metabolite results in decreased expression of DDX4 mRNA] (PMID 20562217)
- AHR protein affects the reaction [the compound metabolite results in decreased expression of PRDM1 mRNA] (PMID 20562217)
- biochanin A inhibits the reaction [the compound promotes the reaction [AHR protein binds to CYP1A1 promoter]] (PMID 16903077)
- Eugenol inhibits the reaction [the compound results in increased activity of AHR protein] (PMID 17275817)
- isoliquiritigenin inhibits the reaction [the compound affects the localization of AHR protein] (PMID 25110319)
- AKR7A2 protein results in increased reduction of and affects the activity of the compound (PMID 21910479)
- Metformin inhibits the reaction [the compound results in increased expression of APEX1 mRNA] (PMID 25697376)
- the compound binds to and results in decreased activity of AR protein (PMID 10771140)
- the compound inhibits the reaction [[6-fluorotestosterone co-treated with Norgestrel] binds to and results in increased activity of AR protein] (PMID 33049310)
- the compound inhibits the reaction [Metribolone results in increased activity of AR protein] (PMID 18324785)
- alpha-naphthoflavone inhibits the reaction [the compound metabolite results in increased expression of BAX mRNA] (PMID 20562217)
- BRCA1 protein affects the susceptibility to the compound (PMID 21507987)
- the compound inhibits the reaction [lipopolysaccharide, E coli O55-B5 results in increased secretion of CCL2 protein] (PMID 36416909)
- the compound results in increased expression of and affects the localization of CTNNB1 protein (PMID 29663660)
- mithramycin A inhibits the reaction [the compound results in increased expression of and affects the localization of CTNNB1 protein] (PMID 29663660)
- SP1 protein affects the reaction [the compound results in increased expression of CTNNB1 protein] (PMID 29663660)
- 2-((2,6-dichlorophenyl)amino)benzeneacetic acid 4-(3H-1,2-dithiol-3-thione-5-yl)phenyl ester inhibits the reaction [the compound results in increased activity of CYP1A1 protein] (PMID 19276279)
- 2-((2,6-dichlorophenyl)amino)benzeneacetic acid 4-(3H-1,2-dithiol-3-thione-5-yl)phenyl ester inhibits the reaction [the compound results in increased expression of CYP1A1 mRNA] (PMID 19276279)
- 2'-hydroxychalcone inhibits the reaction [the compound results in increased expression of CYP1A1 mRNA] (PMID 15596260)
- 3-(3-methoxyphenyl)-N-(3,4,5-trimethoxyphenyl)acrylamide inhibits the reaction [the compound results in increased activity of CYP1A1 protein] (PMID 17183067)
- 3-(3-methoxyphenyl)-N-(3,4,5-trimethoxyphenyl)acrylamide inhibits the reaction [the compound results in increased expression of CYP1A1 mRNA] (PMID 17183067)
- 5-androstene-16-fluoro-17-one inhibits the reaction [the compound results in increased expression of CYP1A1 mRNA] (PMID 12097275)
- 7-ketocholesterol inhibits the reaction [the compound results in increased expression of CYP1A1 protein] (PMID 11042205)
- the compound results in increased expression of and results in increased activity of CYP1A1 protein (PMID 25697376)
- biochanin A inhibits the reaction [the compound results in increased activity of CYP1A1 protein] (PMID 16903077)
- biochanin A inhibits the reaction [the compound results in increased expression of CYP1A1 mRNA] (PMID 16903077)
- [CYP1A1 protein co-treated with Trichloroepoxypropane] results in increased metabolism of the compound (PMID 8961944)
- CYP1A1 protein results in increased metabolism of the compound (PMID 32553695)
- [CYP1A1 protein results in increased metabolism of the compound] which results in increased expression of TP53 protein modified form (PMID 32553695)
- CYP1A1 protein results in increased metabolism of and results in increased activity of the compound (PMID 32159784)
- CYP1A1 protein results in increased susceptibility to the compound (PMID 20507880)
- Dehydroepiandrosterone inhibits the reaction [the compound results in increased activity of CYP1A1 protein] (PMID 10575002)
- Dehydroepiandrosterone inhibits the reaction [the compound results in increased expression of CYP1A1 mRNA] (PMID 10575002)
- EPHX1 protein promotes the reaction [CYP1A1 protein results in increased metabolism of the compound] (PMID 8961944)
- Eugenol inhibits the reaction [the compound results in increased expression of CYP1A1 mRNA] (PMID 17275817)
- Eugenol inhibits the reaction [CYP1A1 protein results in increased metabolism of and results in increased activity of the compound] (PMID 17275817)
- isoliquiritigenin inhibits the reaction [the compound results in increased expression of CYP1A1 mRNA] (PMID 25110319)
- isoliquiritigenin inhibits the reaction [the compound results in increased expression of CYP1A1 protein] (PMID 25110319)
- Metformin inhibits the reaction [the compound results in increased expression of and results in increased activity of CYP1A1 protein] (PMID 25697376)
- Metformin inhibits the reaction [the compound results in increased expression of CYP1A1 mRNA] (PMID 25697376)
- Resveratrol inhibits the reaction [the compound results in increased expression of CYP1A1 mRNA] (PMID 10496959)
- S-sulindac inhibits the reaction [the compound results in increased activity of CYP1A1 protein] (PMID 19276279)
- S-sulindac inhibits the reaction [the compound results in increased expression of CYP1A1 mRNA] (PMID 19276279)
- [Tetrachlorodibenzodioxin promotes the reaction [CYP1A1 protein results in increased metabolism of the compound]] which results in increased chemical synthesis of 7,12-dimethylbenz(a)anthracene-3,4-dihydrodiol (PMID 9168260)
- 2-((2,6-dichlorophenyl)amino)benzeneacetic acid 4-(3H-1,2-dithiol-3-thione-5-yl)phenyl ester inhibits the reaction [the compound results in increased expression of CYP1A2 mRNA] (PMID 19276279)
- 3-(3-methoxyphenyl)-N-(3,4,5-trimethoxyphenyl)acrylamide inhibits the reaction [the compound results in increased activity of CYP1A2 protein] (PMID 17183067)
- 3-(3-methoxyphenyl)-N-(3,4,5-trimethoxyphenyl)acrylamide inhibits the reaction [the compound results in increased expression of CYP1A2 mRNA] (PMID 17183067)
- [CYP1A2 protein co-treated with Trichloroepoxypropane] results in increased metabolism of the compound (PMID 8961944)
- EPHX1 protein promotes the reaction [CYP1A2 protein results in increased metabolism of the compound] (PMID 8961944)
- isoliquiritigenin inhibits the reaction [the compound results in increased expression of CYP1A2 mRNA] (PMID 25110319)
- S-sulindac inhibits the reaction [the compound results in increased expression of CYP1A2 mRNA] (PMID 19276279)
- 2-((2,6-dichlorophenyl)amino)benzeneacetic acid 4-(3H-1,2-dithiol-3-thione-5-yl)phenyl ester inhibits the reaction [the compound results in increased expression of CYP1B1 mRNA] (PMID 19276279)
- 2,4,3',5'-tetramethoxystilbene inhibits the reaction [CYP1B1 protein results in increased metabolism of the compound] (PMID 32553695)
- 2,4,3',5'-tetramethoxystilbene inhibits the reaction [[CYP1B1 protein results in increased metabolism of the compound] which results in increased expression of TP53 protein modified form] (PMID 32553695)
- 2'-hydroxychalcone inhibits the reaction [the compound results in increased expression of CYP1B1 mRNA] (PMID 15596260)
- 3-(3-methoxyphenyl)-N-(3,4,5-trimethoxyphenyl)acrylamide inhibits the reaction [the compound results in increased activity of CYP1B1 protein] (PMID 17183067)
- 3-(3-methoxyphenyl)-N-(3,4,5-trimethoxyphenyl)acrylamide inhibits the reaction [the compound results in increased expression of CYP1B1 mRNA] (PMID 17183067)
- 5-androstene-16-fluoro-17-one inhibits the reaction [the compound results in increased expression of CYP1B1 mRNA] (PMID 12097275)
- alpha-naphthoflavone inhibits the reaction [CYP1B1 protein results in increased metabolism of the compound] (PMID 32553695)
- alpha-naphthoflavone inhibits the reaction [[CYP1B1 protein results in increased metabolism of the compound] which results in increased expression of TP53 protein modified form] (PMID 32553695)
- [[benzo(c)phenanthrene results in increased expression of CYP1B1 protein] promotes the reaction [CYP1B1 protein results in increased metabolism of the compound]] which results in increased chemical synthesis of the compound analog (PMID 9168260)
- CYP1B1 protein results in increased metabolism of the compound (PMID 32553695)
- [CYP1B1 protein results in increased metabolism of the compound] which results in increased expression of TP53 protein modified form (PMID 32553695)
- CYP1B1 protein results in increased metabolism of and results in increased activity of the compound (PMID 32159784)
- Eugenol inhibits the reaction [the compound results in increased expression of CYP1B1 mRNA] (PMID 17275817)
- Eugenol inhibits the reaction [CYP1B1 protein results in increased metabolism of and results in increased activity of the compound] (PMID 17275817)
- isoliquiritigenin inhibits the reaction [the compound results in increased expression of CYP1B1 mRNA] (PMID 25110319)
- isoliquiritigenin inhibits the reaction [the compound results in increased expression of CYP1B1 protein] (PMID 25110319)
- S-sulindac inhibits the reaction [the compound results in increased expression of CYP1B1 mRNA] (PMID 19276279)
- CYP2B6 protein results in increased metabolism of and results in increased activity of the compound (PMID 32159784)
- CYP2C19 protein results in increased metabolism of and results in increased activity of the compound (PMID 32159784)
- CYP2C9 protein results in increased susceptibility to the compound (PMID 20507880)
- CYP2D6 protein results in increased susceptibility to the compound (PMID 20507880)
- [CYP2S1 protein co-treated with cumene hydroperoxide] results in increased oxidation of the compound (PMID 19713358)
- CYP3A4 protein results in increased susceptibility to the compound (PMID 20507880)
- alpha-naphthoflavone inhibits the reaction [the compound metabolite results in decreased expression of DAZL mRNA] (PMID 20562217)
- alpha-naphthoflavone inhibits the reaction [the compound metabolite results in decreased expression of DDX4 mRNA] (PMID 20562217)
- the compound binds to and results in increased activity of ESR1 protein (PMID 33049310)
- the compound binds to and results in increased activity of ESR2 protein (PMID 33049310)
- 4-octylphenol affects the reaction [HRAS protein results in increased susceptibility to the compound] (PMID 12117780)
- Estradiol affects the reaction [HRAS protein results in increased susceptibility to the compound] (PMID 12117780)
- HRAS protein results in increased susceptibility to the compound (PMID 11376698, 12117780)
- the compound inhibits the reaction [lipopolysaccharide, E coli O55-B5 results in increased secretion of IL12B protein] (PMID 36416909)
- MGMT protein results in decreased susceptibility to [Methylnitrosourea co-treated with the compound co-treated with Tetradecanoylphorbol Acetate] (PMID 12663516)
- the compound results in increased expression of and results in increased activity of NQO1 protein (PMID 25697376)
- Metformin inhibits the reaction [the compound results in increased expression of and results in increased activity of NQO1 protein] (PMID 25697376)
- Metformin inhibits the reaction [the compound results in increased expression of NQO1 mRNA] (PMID 25697376)
- the compound binds to and results in increased activity of NR1I2 protein (PMID 33049310)
- Metformin inhibits the reaction [the compound results in increased expression of OGG1 mRNA] (PMID 25697376)
- mithramycin A inhibits the reaction [the compound results in increased expression of PCNA protein] (PMID 29663660)
- the compound binds to and results in increased activity of PPARG protein (PMID 33049310)
- alpha-naphthoflavone inhibits the reaction [the compound metabolite results in decreased expression of PRDM1 mRNA] (PMID 20562217)
- [[the compound co-treated with 12-O-tetradecanoylphorbol-1,3-acetate] results in increased activity of TRP53 protein] inhibits the reaction [SP1 protein binds to SOD2 promoter] (PMID 22009531)
- [[[the compound co-treated with 12-O-tetradecanoylphorbol-1,3-acetate] results in increased activity of TRP53 protein] inhibits the reaction [SP1 protein binds to SOD2 promoter]] which results in decreased expression of SOD2 mRNA (PMID 22009531, 22009531)
- mithramycin A inhibits the reaction [the compound results in increased expression of TWIST1 protein] (PMID 29663660)

Effects on cell and tissue processes:
- the compound results in increased cell population proliferation, in MCF-7 Cells (PMID 29663660)
- the compound results in increased cell population proliferation, in Breast, Cell Line, Tumor (PMID 29663660)
- the compound results in increased cell population proliferation, in HeLa Cells (PMID 29663660)
- mithramycin A inhibits the reaction [the compound results in increased cell population proliferation], in HeLa Cells (PMID 29663660)
- mithramycin A inhibits the reaction [the compound results in increased cell population proliferation], in MCF-7 Cells (PMID 29663660)
- mithramycin A inhibits the reaction [the compound results in increased cell population proliferation], in Breast, Cell Line, Tumor (PMID 29663660)
- SP1 protein affects the reaction [the compound results in increased cell population proliferation], in Breast, Cell Line, Tumor (PMID 29663660)
- [Aphidicolin results in increased cellular response to toxic substance] which results in increased susceptibility to the compound, in Keratinocytes (PMID 29502735)
- [Aphidicolin results in increased cellular response to toxic substance] which results in increased susceptibility to the compound, in Fibroblasts (PMID 29502735)
- the compound results in increased negative regulation of cell population proliferation, in HEK293 Cells (PMID 29555536)
- [Calcium Chloride results in increased positive regulation of keratinocyte differentiation] promotes the reaction [the compound results in increased expression of CYP1A1], in Keratinocytes, Cells, Cultured (PMID 27869817)
- [Calcium Chloride results in increased positive regulation of keratinocyte differentiation] which affects the susceptibility to the compound, in Keratinocytes, Cells, Cultured (PMID 27869817)
- [[Calcium Chloride results in increased positive regulation of keratinocyte differentiation] which affects the susceptibility to the compound] which results in decreased expression of IL33, in Keratinocytes, Cells, Cultured (PMID 27869817)
- [[Calcium Chloride results in increased positive regulation of keratinocyte differentiation] which affects the susceptibility to the compound] which results in decreased expression of TSLP, in Keratinocytes, Cells, Cultured (PMID 27869817)
- [[Calcium Chloride results in increased positive regulation of keratinocyte differentiation] which affects the susceptibility to the compound] which results in increased expression of FLG, in Keratinocytes, Cells, Cultured (PMID 27869817)
- the compound results in increased reactive oxygen species metabolic process, in Breast, Cell Line (PMID 25697376)
- Metformin inhibits the reaction [the compound results in increased reactive oxygen species metabolic process], in Breast, Cell Line (PMID 25697376)
- the compound affects regulation of cell shape, in Breast, Cell Line (PMID 29663660)
- the compound results in increased wound healing, spreading of cells, in Breast, Cell Line (PMID 29663660)

Compound: 9,10-Dimethyl-1,2-benzanthracene (MeSH D015127)
